2-Formylaminobenzaldehyde (cpd02244) in ModelSEED biochemistry

formula C8H7NO2, charge 0, mass 149.0; SMILES O=CNc1ccccc1C=O; InChIKey PVIMSPYDDGDCTG-UHFFFAOYSA-N

Synonyms: 2-formamidobenzaldehyde; 2-formylphenylformamide

KEGG C03574; MetaCyc CPD-248; ChEBI 18033

Formed in:
- O2 + indol => 2-Formylaminobenzaldehyde (rxn01680, EC 1.13.11.17)
Consumed in:
- H2O + 2-Formylaminobenzaldehyde => Formate + H+ + O-aminobenzaldehyde (rxn46801)